FeCl tetrakis-2-(triethyleneglycolmonomethylether)pyridylporphyrin
Rattus norvegicus, Comparative Toxicogenomics Database, MeSH C471469

Effects on cell and tissue processes:
- FeCl tetrakis-2-(triethyleneglycolmonomethylether)pyridylporphyrin inhibits the reaction [Peroxynitrous Acid results in decreased cellular metabolic process], in Insulin-Secreting Cells, Cell Line, Tumor (PMID 12477967)
- FeCl tetrakis-2-(triethyleneglycolmonomethylether)pyridylporphyrin inhibits the reaction [Streptozocin results in increased positive regulation of leukocyte adhesion to vascular endothelial cell], in Retina, Microvessels (PMID 15370362)
